KLHL27 (intracisternal A particle-promoted polypeptide)
Signalling relations curated in SPIKE. Organism: Homo sapiens.

Interacts with: CXXC1 (IP) [PMID 16713569]